Organism: Bos taurus
Type: enzyme
EC: 1.2.1.31, 1.2.1.3, 1.2.1.8
General function: Energy production and conversion
Specific function: Multifunctional enzyme mediating important protective effects. Metabolizes betaine aldehyde to betaine, an important cellular osmolyte and methyl donor. Protects cells from oxidative stress by metabolizing a number of lipid peroxidation-derived aldehydes. Involved in lysine catabolism (By similarity).

Reactions:
Betaine aldehyde + NAD + Water => Betaine + NADH
Allysine + NAD + Water => Aminoadipic acid + NADH

Pathways:
Amine and polyamine biosynthesis; Betaine biosynthesis via choline pathway; Betaine from betaine aldehyde: step 1/1; Betaine Metabolism (SMP0087182); Lysine Degradation (SMP0087203)

Associated metabolites:
NAD; Allysine

Protein: Alpha-aminoadipic semialdehyde dehydrogenase (gene ALDH7A1, UniProt Q2KJC9, BMDBP00954)